N-methylanthranilate (NMA) biosynthesis (A) embedded into aromatic amino acid metabolism of engineered C
Fermentative N-Methylanthranilate Production by Engineered Corynebacterium glutamicum. Tatjana Walter, et al. Microorganisms. 2020 Jun;8(6):866. PMC7356990, F1

Schematic representation of N-methylanthranilate (NMA) biosynthesis (A) embedded into aromatic amino acid metabolism of engineered C. glutamicum (B). Continuous arrows indicate single reactions, dashed arrows indicate multiple reactions. Green arrows and gene names indicate genome-based overexpression, yellow arrows and gene names indicate vector-based expression, crossed arrows and red gene names indicate gene deletion. (A) N-methylation of anthranilate by N-methylanthranilate transferase (ANMT) from R. graveolens under consumption of S-adenosylmethionine (SAM). The SAM regeneration cycle is depicted with overexpression of sahH, S-adenosylhomocysteine hydrolase. SAH, S-adenosylhomocysteine; HCYS, l-homocysteine; MET, l-methionine; metE/metH, methionine synthase; metK, methionine adenosyltransferase. (B) Strain engineering towards production of NMA. Grey sugR indicates reversion of deleted sugR back to wild type sugR. PEP, phosphoenolpyruvate; TCA, tricarboxylic acid; PPP, pentose phosphate pathway; E4P, erythrose-4-phosphate; DAHP, 3-deoxy-d-arabinoheptulosonate-7-phosphate; 3DHQ, 3-dehydroquinate; 3DHS, 3-dehydroshikimic acid; PCA, protocatechuic acid; iolR, transcriptional regulator; sugR, transcriptional regulator; ppc, phosphoenolpyruvate carboxylase; ldhA, lactate dehydrogenase; tkt, transketolase; aroF, DAHP synthase; aroGFBR, feedback-resistant DAHP synthase from Escherichia coli; aroB, 3-dehydroquinate synthase; qsuC, 3-dehydroquinate dehydratase; qsuB, 3-dehydroshikimate dehydratase; qsuD, shikimate dehydrogenase; aroE, shikimate dehydrogenase; qsuA, putative shikimate importer; aroK, shikimate kinase; aroA, 5-enolpyruvylshikimate-3-phosphate synthase; aroC, chorismate synthase; csm, chorismate mutase; trpEFBR, feedback-resistant anthranilate synthase from E. coli.
